Reaction: sugar-phosphate phosphohydrolase
KEGG reaction R00804

Equation:
Sugar phosphate + H2O <=> Sugar + Orthophosphate

Compounds:
- H2O (C00001, H2O)
- Orthophosphate (C00009, H3PO4)
- Sugar phosphate (C00934)
- Sugar (C11477)

Enzymes:
- sugar-phosphatase (EC 3.1.3.23)

Orthologs:
- sugar-phosphatase (ybiV, K07757): E. coli ybiV

Comment:
- general reaction
